Curated chemical-gene interactions, Comparative Toxicogenomics Database
Organism: organism not stated

The compound results in decreased activity of protein:
- XDH (PMID 2632045)

Compound: licochalcone B (MeSH C541528)
